Type: protein
Organism: Homo sapiens

Targets:
[this protein] up-regulates the activity of BRCA1 by binding. PMID 19369211
[this protein] up-regulates BRCA2 by binding. PMID 16793542
[this protein] up-regulates POLH by binding. PMID 24485656
[this protein] up-regulates RAD51 by binding. PMID 19423707

Regulator: PALB2
Identifier: Q86YC2
Protein name: Partner and localizer of BRCA2